A drug

[Properties]
- Formula: C18H20NO3PS
- Exact mass: 361.0902
- Mol weight: 361.40

[Efficacy]
- Vasodilator, Calcium channel blocker

[Targets]
- CACNA1-L

[Interactions]
- Drug interaction

[Class]
- Cardiovascular agent
- DG01575  Calcium channel blocker

Name of this drug: Fostedil (USAN/INN)
KEGG drug D04260

[Classification]
- Drug groups > Cardiovascular agent > DG01575  Calcium channel blocker
- Target-based classification of drugs > Ion channels > Voltage-gated ion channels > Calcium channels > CACNA1-L

[Cross-references]
- CAS: 75889-62-2
- PubChem: 47206200
- LigandBox: D04260
- NIKKAJI: J22.220H
